EC 1.13.11.34: arachidonate 5-lipoxygenase (BRENDA) (part 6 of 9)

Yu, G.; Praveen Rao, P.N.; Chowdhury, M.A.; Abdellatif, K.R.; Dong, Y.; Das, D.; Velazquez, C.A.; Suresh, M.R.; Knaus, E.E. Synthesis and biological evaluation of N-difluoromethyl-1,2-dihydropyrid-2-one acetic acid regioisomers: dual inhibitors of cyclooxygenases and 5-lipoxygenase (2010), Bioorg. Med. Chem. Lett., 20, 2168-2173.
Organisms: Solanum tuberosum
Inhibitors (-): (1-difluoromethyl-2-oxo-1,2-dihydropyridin-3-yl)acetic acid; (1-difluoromethyl-2-oxo-1,2-dihydropyridin-4-yl)acetic acid; 2-(1-difluoromethyl-2-oxo-1,2-dihydropyridin-3-yl)propanoic acid; 2-(1-difluoromethyl-2-oxo-1,2-dihydropyridin-4-yl)propanoic acid; 2-(1-difluoromethyl-2-oxo-1,2-dihydropyridin-5-yl)acetic acid; 2-(1-difluoromethyl-2-oxo-1,2-dihydropyridin-5-yl)propanoic acid; caffeic acid
IC50: 0.00025 mM for 2-(1-difluoromethyl-2-oxo-1,2-dihydropyridin-4-yl)propanoic acid (pH and temperature not specified in the publication); 0.00044 mM for (1-difluoromethyl-2-oxo-1,2-dihydropyridin-4-yl)acetic acid (pH and temperature not specified in the publication); 0.00046 mM for 2-(1-difluoromethyl-2-oxo-1,2-dihydropyridin-5-yl)acetic acid (pH and temperature not specified in the publication); 0.00077 mM for (1-difluoromethyl-2-oxo-1,2-dihydropyridin-3-yl)acetic acid (pH and temperature not specified in the publication); 0.003 mM for 2-(1-difluoromethyl-2-oxo-1,2-dihydropyridin-5-yl)propanoic acid (pH and temperature not specified in the publication); 0.0037 mM for 2-(1-difluoromethyl-2-oxo-1,2-dihydropyridin-3-yl)propanoic acid (pH and temperature not specified in the publication); 0.004 mM for caffeic acid (pH and temperature not specified in the publication)
Names used: 5-lipoxygenase; 5-LOX

Yu, G.; Chowdhury, M.A.; Abdellatif, K.R.; Dong, Y.; Praveen Rao, P.N.; Das, D.; Velazquez, C.A.; Suresh, M.R.; Knaus, E.E. Phenylacetic acid regioisomers possessing a N-difluoromethyl-1,2-dihydropyrid-2-one pharmacophore: evaluation as dual inhibitors of cyclooxygenases and 5-lipoxygenase with anti-inflammatory activity (2010), Bioorg. Med. Chem. Lett., 20, 896-902.
Organisms: Solanum tuberosum
Inhibitors (-): 2-(1-difluoromethyl-2-oxo-1,2-dihydropyridin-4-yl)phenylacetic acid (micromolar 5-LOX inhibitory activity); 2-[2-(1-difluoromethyl-2-oxo-1,2-dihydropyridin-4-yl)phenyl]propanoic acid (micromolar 5-LOX inhibitory activity); 2-[3-(1-difluoromethyl-2-oxo-1,2-dihydropyridin-4-yl)phenyl]propanoic acid (micromolar 5-LOX inhibitory activity); 2-[4-(1-difluoromethyl-2-oxo-1,2-dihydropyridin-4-yl)phenyl]propanoic acid (micromolar 5-LOX inhibitory activity); 3-(1-difluoromethyl-2-oxo-1,2-dihydropyridin-4-yl)phenylacetic acid (micromolar 5-LOX inhibitory activity); 4-(1-difluoromethyl-2-oxo-1,2-dihydropyridin-4-yl)phenylacetic acid (micromolar 5-LOX inhibitory activity); caffeic acid (micromolar 5-LOX inhibitory activity)
IC50: 0.0002 mM for 2-(1-difluoromethyl-2-oxo-1,2-dihydropyridin-4-yl)phenylacetic acid (pH and temperature not specified in the publication); 0.00037 mM for 3-(1-difluoromethyl-2-oxo-1,2-dihydropyridin-4-yl)phenylacetic acid (pH and temperature not specified in the publication); 0.00037 mM for 2-[3-(1-difluoromethyl-2-oxo-1,2-dihydropyridin-4-yl)phenyl]propanoic acid (pH and temperature not specified in the publication); 0.002 mM for 2-[2-(1-difluoromethyl-2-oxo-1,2-dihydropyridin-4-yl)phenyl]propanoic acid (pH and temperature not specified in the publication); 0.003 mM for 2-[4-(1-difluoromethyl-2-oxo-1,2-dihydropyridin-4-yl)phenyl]propanoic acid (pH and temperature not specified in the publication); 0.00347 mM for 4-(1-difluoromethyl-2-oxo-1,2-dihydropyridin-4-yl)phenylacetic acid (pH and temperature not specified in the publication); 0.004 mM for caffeic acid (pH and temperature not specified in the publication)
Names used: 5-lipoxygenase; 5-LOX

Fischer, A.S.; Metzner, J.; Steinbrink, S.D.; Ulrich, S.; Angioni, C.; Geisslinger, G.; Steinhilber, D.; Maier, T.J. 5-Lipoxygenase inhibitors induce potent anti-proliferative and cytotoxic effects in human tumour cells independently of suppression of 5-lipoxygenase activity (2010), Br. J. Pharmacol., 161, 936-949.
Organisms: Homo sapiens
Substrates and products: (6E,8Z,11Z,14Z)-(5S)-5-hydroperoxyeicosa-6,8,11,14-tetraenoate -> leukotriene A4 + H2O; arachidonate + O2 -> (6E,8Z,11Z,14Z)-(5S)-hydroperoxyicosa-6,8,11,14-tetraenoate
Inhibitors (-): AA-861 (competitive 5-LO inhibitor); BWA4C; CJ-13,610; MK-886 (competitive 5-LO inhibitor); Rev-5901 (competitive 5-LO inhibitor); zileuton
Function: physiological function (5-LO products significantly contribute to tumour cell proliferation)
Source tissue: CAPAN-2 cell; HeLa cell; PANC-1 cell; pancreatic cancer cell; THP-1 cell; U-937 cell
Molecular weight: 78000 Da (SDS-PAGE)
Application: medicine (direct 5-LO inhibitors are able to suppress the viability of various human tumour cells independently of 5-LO inhibition)
Names used: 5-lipoxygenase; 5-LO

Shin, V.Y.; Jin, H.C.; Ng, E.K.; Sung, J.J.; Chu, K.M.; Cho, C.H. Activation of 5-lipoxygenase is required for nicotine mediated epithelial-mesenchymal transition and tumor cell growth (2010), Cancer Lett., 292, 237-245.
Organisms: Homo sapiens
Natural substrates and products: (6E,8Z,11Z,14Z)-(5S)-5-hydroperoxyeicosa-6,8,11,14-tetraenoate -> leukotriene A4 + H2O
Substrates and products: arachidonate + O2 -> (6E,8Z,11Z,14Z)-(5S)-hydroperoxyicosa-6,8,11,14-tetraenoate
Activators (+): 5-LOX activating protein; Nicotine (treatment with 0.01 mM nicotine activates 5-lipoxygenase gastric cancer cell lines from 36-72 h)
Inhibitors (-): MK886 (5-LOX activating protein inhibitor)
Function: malfunction (blockade of 5-LOX signaling results in downregulation of cyclin D1, matrix metalloproteinase (MMP-7, -9), urokinase plasminogen activator and its receptor, and pro-apoptotic proteins); physiological function (activation of 5-LOX modulates the G1/S phase transition regulatory proteins and causes cell proliferation)
Source tissue: AGS cell; MKN-28 cell; MKN-45 cell
Names used: 5-lipoxygenase; 5-LOX

Steinbrink, S.D.; Pergola, C.; Buehring, U.; George, S.; Metzner, J.; Fischer, A.S.; Haefner, A.K.; Wisniewska, J.M.; Geisslinger, G.; Werz, O.; Steinhilber, D.; Maier, T.J. Sulindac sulfide suppresses 5-lipoxygenase at clinically relevant concentrations (2010), Cell. Mol. Life Sci., 67, 797-806.
Organisms: Homo sapiens
Inhibitors (-): sulindac sulfone and sulindac do not inhibit 5-LO; sulindac sulfide (5-LO-selective inhibitor)
IC50: 0.02 mM for sulindac sulfide (pH and temperature not specified in the publication)
Source tissue: blood; blood plasma; polymorphonuclear leukocyte
Names used: 5-lipoxygenase; 5-LO

Marruchella, G.; Giacominelli-Stuffler, R.; Baffoni, M.; Maccarrone, M. 5-Lipoxygenase and cyclooxygenase-2 in porcine parasitic bronchopneumonia: immunohistochemical and biochemical investigations (2010), J. Comp. Pathol., 142, 139-146.
Organisms: Sus scrofa
Substrates and products: 2',7'-dichlorodihydrofluorescein diacetate + O2 -> 2',7'-dichlorofluorescein
Expression: 5-LOX activity is quantitatively similar in normal versus Metastrongylus spp.-parasitized lung tissue samples
Source tissue: bronchiolar epithelium (in healthy animals, 5-LOX expression is almost exclusively limited to the bronchiolar epithelial cells, while Metastrongylus spp.-parasitized pigs have greater 5-LOX-specific immunoreactivity involving a wide range of cell types within foci of granulomatous and eosinophilic bronchopneumonia); bronchiole; epithelial cell
Names used: 5-lipoxygenase; 5-LOX

Radmark, O.; Samuelsson, B. Microsomal prostaglandin E synthase-1 and 5-lipoxygenase: potential drug targets in cancer (2010), J. Intern. Med., 268, 5-14.
Organisms: Homo sapiens
Natural substrates and products: (6E,8Z,11Z,14Z)-(5S)-5-hydroperoxyeicosa-6,8,11,14-tetraenoate -> leukotriene A4 + H2O; arachidonate + O2 -> (6E,8Z,11Z,14Z)-(5S)-hydroperoxyicosa-6,8,11,14-tetraenoate
Metals and ions: Ca2+ (Ca2+ stimulates enzyme activity)
Activators (+): coactosin-like protein (functions as a 5-LO chaperone); phosphatidylcholine
Inhibitors (-): licofelone (dual COX-2?5-LO inhibitor); sulindac sulfide; YS121
Function: metabolism (5-LO has a central role in leukotriene biosynthesis); physiological function (several arachidonic acid metabolites formed via the 5-LO pathway (5-HETE, 5-oxo-ETE, leukotriene B4, leukotriene D4) can promote proliferationof cancer cells)
Localisation: cytosol (when leukocytes are activated to produce leukotrienes, 5-LO moves from the cytosol to the perinuclear membrane); nuclear outer membrane (when leukocytes are activated to produce leukotrienes, 5-LO moves from the cytosol to the perinuclear membrane)
Source tissue: blood; leukocyte
Post-translational modification: phosphoprotein (cellular 5-LO activity is regulated by both divalent cations and by phosphorylation, mitogen-activatedprotein kinasesandproteinkinase A can phosphorylate 5-LO in the catalytic domain)
Names used: 5-lipoxygenase; 5-LO

Pavanelli, W.R.; Gutierrez, F.R.; Mariano, F.S.; Prado, C.M.; Ferreira, B.R.; Teixeira, M.M.; Canetti, C.; Rossi, M.A.; Cunha, F.Q.; Silva, J.S. 5-Lipoxygenase is a key determinant of acute myocardial inflammation and mortality during Trypanosoma cruzi infection (2010), Microbes Infect., 12, 587-597.
Organisms: Mus musculus
Natural substrates and products: (6E,8Z,11Z,14Z)-(5S)-5-hydroperoxyeicosa-6,8,11,14-tetraenoate -> leukotriene A4 + H2O; arachidonate + O2 -> (6E,8Z,11Z,14Z)-(5S)-hydroperoxyicosa-6,8,11,14-tetraenoate
Function: malfunction (Trypanosoma cruzi infection in mice deficient in 5-lipoxygenase (5-LO) results in transiently increased parasitemia, and improved survival rate compared with wild type mice. Myocardia from 5-LO-deficient mice exhibit reduced inflammation, collagen deposition, and migration of CD4+, CD8+, and interferon-gamma-producer cells compared with wild type littermates. Moreover, decreased amounts of tumor necrosis factor-alpha, interferon-gamma, and nitric oxide synthase are found in the hearts of 5-LO-deficient mice); physiological function (5-lipoxygenase is a key determinant of acute myocardial inflammation and mortality during Trypanosoma cruzi infection)
Names used: 5-lipoxygenase; 5-LOX

Cho, Y.S.; Kim, C.H.; Surh, J.H.; Kang, N.S.; Yoo, S.E.; Cheon, H.G. Identification of 4-[4-(4-fluoro-phenyl)-thiazol-2-ylamino]-2,6-dimethyl-phenol (KR-33749) as an inhibitor of 5-lipoxygenase with potent antiinflammatory activity (2010), Pharmacology, 86, 65-72.
Organisms: Rattus norvegicus
Natural substrates and products: (6E,8Z,11Z,14Z)-(5S)-5-hydroperoxyeicosa-6,8,11,14-tetraenoate -> leukotriene A4 + H2O
Substrates and products: arachidonate + O2 -> (6E,8Z,11Z,14Z)-(5S)-hydroperoxyicosa-6,8,11,14-tetraenoate
Inhibitors (-): 4-[4-(4-fluoro-phenyl)-thiazol-2-ylamino]-2,6-dimethylphenol (KR-33749, the compound exhibits a more than 1000fold selectivity for 5-LO against 12-LO and 15-LO); zileuton
IC50: 0.00007 mM for 4-[4-(4-fluoro-phenyl)-thiazol-2-ylamino]-2,6-dimethylphenol (in 50 mM Tris-HCl buffer (pH 7.4) containing 0.4 mM CaCl2+ , 0.024 mg/ml alpha-phosphatidylcholine and 0.02 mM ATP, at 22°C); 0.00028 mM for zileuton (in 50 mM Tris-HCl buffer (pH 7.4) containing 0.4 mM CaCl2+ , 0.024 mg/ml alpha-phosphatidylcholine and 0.02 mM ATP, at 22°C)
Source tissue: RBL-1 cell
Cloning: expressed in Sf-21 insect cells
Names used: 5-lipoxygenase; 5-LO

Kim, C.E.; Lee, S.J.; Seo, K.W.; Park, H.M.; Yun, J.W.; Bae, J.U.; Bae, S.S.; Kim, C.D. Acrolein increases 5-lipoxygenase expression in murine macrophages through activation of ERK pathway (2010), Toxicol. Appl. Pharmacol., 245, 76-82.
Organisms: Mus musculus
Substrates and products: (6E,8Z,11Z,14Z)-(5S)-5-hydroperoxyeicosa-6,8,11,14-tetraenoate -> leukotriene A4 + H2O
Function: metabolism (5-lipoxygenase is involved in the production of matrix metalloproteinase-9)
Expression: up-regulated (stimulation of J774A.1 cells with 0.01 mM acrolein for 4-24 h leads to increased 5-LO expression through activation of the ERK pathway. Acrolein-induced 5-LO expression is inhibited in a dose-dependent manner by pretreatment with AG1478, but not by pretreatment with AG1295)
Source tissue: J774A.1 cell; macrophage
Names used: 5-lipoxygenase; 5-LO

Walther, M.; Hofheinz, K.; Vogel, R.; Roffeis, J.; Kuehn, H. The N-terminal beta-barrel domain of mammalian lipoxygenases including mouse 5-lipoxygenase is not essential for catalytic activity and membrane binding but exhibits regulatory functions (2011), Arch. Biochem. Biophys., 516, 1-9.
Organisms: Mus musculus
Substrates and products: arachidonate + O2 -> (5S,6E,8Z,11Z,14Z)-5-hydroperoxyicosa-6,8,11,14-tetraenoate
Metals and ions: Ca2+ (addition of Ca2+ increases catalytic activity of wild-type nzyme by 50%)
Activators (+): phosphatidyl choline (addition increases catalytic activity of wild-type nzyme by 50%)
KM: 0.02 mM for arachidonate (wild-type, pH and temperature not specified in the publication); 0.06 mM for arachidonate (mutant DELTA1-114, pH and temperature not specified in the publication)
Variants: DELTA1-114 (D114 truncation mutant shows 6.8% residual activity compared to wild-type, Km (arachidonate) increased compared to wild-type. Vmax: 9.3% compared to wild-type (100%). Addition of phosphatidyl choline or Ca2+ increases catalytic activity only by 11% compared to 50% in wild-type. Truncated mutant exhibits impaired membrane binding properties); DELTA1-125 (I125 truncation mutant shows 1.8% residual activity compared to wild-type, addition of phosphatidyl choline or Ca2+ increases catalytic activity only by 11% compared to 50% in wild-type. Truncated mutant exhibits impaired membrane binding properties)
Cloning: expressed in Escherichia coli as a His-tagged fusion protein
Purification: using Ni-NTA chromatography
Names used: 5-LOX

Chen, Y.P.; Zhang, Z.Y.; Li, Y.P.; Li, D.; Huang, S.L.; Gu, L.Q.; Xu, J.; Huang, Z.S. Syntheses and evaluation of novel isoliquiritigenin derivatives as potential dual inhibitors for amyloid-beta aggregation and 5-lipoxygenase (2013), Eur. J. Med. Chem., 66, 22-31.
Organisms: Solanum tuberosum
Substrates and products: linoleic acid + O2 -> ?
Inhibitors (-): (2E)-1-(2-hydroxy-4-methoxyphenyl)-3-(2,4,5-trimethoxyphenyl)prop-2-en-1-one; (2E)-1-(2-hydroxy-4-methoxyphenyl)-3-(3,4,5-trimethoxyphenyl)prop-2-en-1-one; (2E)-1-(2-hydroxy-4-methoxyphenyl)-3-(4-hydroxyphenyl)prop-2-en-1-one; (2E)-1-(2-hydroxy-4-methoxyphenyl)-3-(4-methoxyphenyl)prop-2-en-1-one; (2E)-1-(2-hydroxy-4-methoxyphenyl)-3-[3-methoxy-4-(3-phenoxypropoxy)phenyl]prop-2-en-1-one; (2E)-1-(2-hydroxy-4-methoxyphenyl)-3-[4-(morpholin-4-ylcarbonyl)phenyl]prop-2-en-1-one; (2E)-1-(2-hydroxy-4-methoxyphenyl)-3-[4-(piperidin-1-ylcarbonyl)phenyl]prop-2-en-1-one; (2E)-1-(2-hydroxy-4-methoxyphenyl)-3-[4-(pyrrolidin-1-ylcarbonyl)phenyl]prop-2-en-1-one; (2E)-1-(2-hydroxy-4-methoxyphenyl)-3-[4-[(4-methylpiperazin-1-yl)carbonyl]phenyl]prop-2-en-1-one; (2E)-3-[3-(2-ethoxyethoxy)phenyl]-1-(2-hydroxy-4-methoxyphenyl)prop-2-en-1-one; (2E)-3-[4-(2-ethoxyethoxy)phenyl]-1-(2-hydroxy-4-methoxyphenyl)prop-2-en-1-one; (2E)-3-[4-(3-ethoxypropoxy)-3-methoxyphenyl]-1-(2-hydroxy-4-methoxyphenyl)prop-2-en-1-one; (2E)-3-[4-(benzyloxy)-3-bromo-5-methoxyphenyl]-1-(2-hydroxy-4-methoxyphenyl)prop-2-en-1-one; (2E)-3-[4-(benzyloxy)phenyl]-1-(2-hydroxy-4-methoxyphenyl)prop-2-en-1-one; 4-[(1E)-3-(2-hydroxy-4-methoxyphenyl)-3-oxoprop-1-en-1-yl]-N-(2-hydroxy-5-nitrophenyl)benzamide; 4-[(1E)-3-(2-hydroxy-4-methoxyphenyl)-3-oxoprop-1-en-1-yl]-N-(2-hydroxyphenyl)benzamide; 4-[(1E)-3-(2-hydroxy-4-methoxyphenyl)-3-oxoprop-1-en-1-yl]-N-(2-methoxyphenyl)benzamide; 4-[(1E)-3-(2-hydroxy-4-methoxyphenyl)-3-oxoprop-1-en-1-yl]-N-(2-phenylethyl)benzamide; 4-[(1E)-3-(2-hydroxy-4-methoxyphenyl)-3-oxoprop-1-en-1-yl]-N-(propan-2-yl)benzamide; 4-[(1E)-3-(2-hydroxy-4-methoxyphenyl)-3-oxoprop-1-en-1-yl]-N-methyl-N-phenylbenzamide; 4-[(1E)-3-(2-hydroxy-4-methoxyphenyl)-3-oxoprop-1-en-1-yl]-N-propylbenzamide; N-(2,4-dimethylphenyl)-4-[(1E)-3-(2-hydroxy-4-methoxyphenyl)-3-oxoprop-1-en-1-yl]benzamide; N-benzyl-4-[(1E)-3-(2-hydroxy-4-methoxyphenyl)-3-oxoprop-1-en-1-yl]benzamide; N-dodecyl-4-[(1E)-3-(2-hydroxy-4-methoxyphenyl)-3-oxoprop-1-en-1-yl]benzamide
IC50: 0.0061 mM for (2E)-1-(2-hydroxy-4-methoxyphenyl)-3-[4-(morpholin-4-ylcarbonyl)phenyl]prop-2-en-1-one (pH 7.4, temperature not specified in the publication); 0.0068 mM for (2E)-1-(2-hydroxy-4-methoxyphenyl)-3-[4-(piperidin-1-ylcarbonyl)phenyl]prop-2-en-1-one (pH 7.4, temperature not specified in the publication); 0.0079 mM for (2E)-1-(2-hydroxy-4-methoxyphenyl)-3-[4-[(4-methylpiperazin-1-yl)carbonyl]phenyl]prop-2-en-1-one (pH 7.4, temperature not specified in the publication); 0.0097 mM for (2E)-3-[4-(2-ethoxyethoxy)phenyl]-1-(2-hydroxy-4-methoxyphenyl)prop-2-en-1-one (pH 7.4, temperature not specified in the publication); 0.0102 mM for (2E)-3-[4-(benzyloxy)phenyl]-1-(2-hydroxy-4-methoxyphenyl)prop-2-en-1-one (pH 7.4, temperature not specified in the publication); 0.0103 mM for (2E)-1-(2-hydroxy-4-methoxyphenyl)-3-(3,4,5-trimethoxyphenyl)prop-2-en-1-one (pH 7.4, temperature not specified in the publication); 0.0105 mM for (2E)-1-(2-hydroxy-4-methoxyphenyl)-3-[4-(pyrrolidin-1-ylcarbonyl)phenyl]prop-2-en-1-one (pH 7.4, temperature not specified in the publication); 0.011 mM for (2E)-3-[4-(benzyloxy)-3-bromo-5-methoxyphenyl]-1-(2-hydroxy-4-methoxyphenyl)prop-2-en-1-one (pH 7.4, temperature not specified in the publication); 0.0114 mM for 4-[(1E)-3-(2-hydroxy-4-methoxyphenyl)-3-oxoprop-1-en-1-yl]-N-(2-hydroxy-5-nitrophenyl)benzamide (pH 7.4, temperature not specified in the publication); 0.0124 mM for (2E)-3-[4-(3-ethoxypropoxy)-3-methoxyphenyl]-1-(2-hydroxy-4-methoxyphenyl)prop-2-en-1-one (pH 7.4, temperature not specified in the publication); 0.0129 mM for 4-[(1E)-3-(2-hydroxy-4-methoxyphenyl)-3-oxoprop-1-en-1-yl]-N-propylbenzamide (pH 7.4, temperature not specified in the publication); 0.013 mM for (2E)-1-(2-hydroxy-4-methoxyphenyl)-3-[3-methoxy-4-(3-phenoxypropoxy)phenyl]prop-2-en-1-one (pH 7.4, temperature not specified in the publication); 0.0141 mM for (2E)-1-(2-hydroxy-4-methoxyphenyl)-3-(2,4,5-trimethoxyphenyl)prop-2-en-1-one (pH 7.4, temperature not specified in the publication); 0.0142 mM for 4-[(1E)-3-(2-hydroxy-4-methoxyphenyl)-3-oxoprop-1-en-1-yl]-N-(2-phenylethyl)benzamide (pH 7.4, temperature not specified in the publication); 0.0157 mM for N-dodecyl-4-[(1E)-3-(2-hydroxy-4-methoxyphenyl)-3-oxoprop-1-en-1-yl]benzamide (pH 7.4, temperature not specified in the publication); 0.0159 mM for (2E)-1-(2-hydroxy-4-methoxyphenyl)-3-(4-methoxyphenyl)prop-2-en-1-one (pH 7.4, temperature not specified in the publication); 0.016 mM for (2E)-3-[3-(2-ethoxyethoxy)phenyl]-1-(2-hydroxy-4-methoxyphenyl)prop-2-en-1-one (pH 7.4, temperature not specified in the publication); 0.0163 mM for N-(2,4-dimethylphenyl)-4-[(1E)-3-(2-hydroxy-4-methoxyphenyl)-3-oxoprop-1-en-1-yl]benzamide (pH 7.4, temperature not specified in the publication); 0.0165 mM for 4-[(1E)-3-(2-hydroxy-4-methoxyphenyl)-3-oxoprop-1-en-1-yl]-N-(2-hydroxyphenyl)benzamide (pH 7.4, temperature not specified in the publication); 0.018 mM for N-benzyl-4-[(1E)-3-(2-hydroxy-4-methoxyphenyl)-3-oxoprop-1-en-1-yl]benzamide (pH 7.4, temperature not specified in the publication); 0.0204 mM for 4-[(1E)-3-(2-hydroxy-4-methoxyphenyl)-3-oxoprop-1-en-1-yl]-N-methyl-N-phenylbenzamide (pH 7.4, temperature not specified in the publication); 0.0221 mM for 4-[(1E)-3-(2-hydroxy-4-methoxyphenyl)-3-oxoprop-1-en-1-yl]-N-(propan-2-yl)benzamide (pH 7.4, temperature not specified in the publication); 0.0249 mM for 4-[(1E)-3-(2-hydroxy-4-methoxyphenyl)-3-oxoprop-1-en-1-yl]-N-(2-methoxyphenyl)benzamide (pH 7.4, temperature not specified in the publication); 0.03 mM for (2E)-1-(2-hydroxy-4-methoxyphenyl)-3-(4-hydroxyphenyl)prop-2-en-1-one (pH 7.4, temperature not specified in the publication); 0.0358 mM for (2E)-1-(2-hydroxy-4-methoxyphenyl)-3-(4-methoxyphenyl)prop-2-en-1-one (pH 7.4, temperature not specified in the publication)
pH optimum: 7.4 (assay at)
Names used: 5-lipoxygenase; 5-LO

Filosa, R.; Peduto, A.; Aparoy, P.; Schaible, A.M.; Luderer, S.; Krauth, V.; Petronzi, C.; Massa, A.; de Rosa, M.; Reddanna, P.; Werz, O. Discovery and biological evaluation of novel 1,4-benzoquinone and related resorcinol derivatives that inhibit 5-lipoxygenase (2013), Eur. J. Med. Chem., 67, 269-279.
Organisms: Homo sapiens
Substrates and products: arachidonic acid + O2 -> (5S,6E,8Z,11Z,14Z)-5-hydroperoxyeicosa-6,8,11,14-tetraenoate
Inhibitors (-): 1-(2,4-dihydroxyphenyl)-2-(naphthalen-2-yl)ethanone; 2-(dibenzo[b,d]furan-3-yl)-5-hydroxycyclohexa-2,5-diene-1,4-dione; 2-benzyl-5-hydroxycyclohexa-2,5-diene-1,4-dione; 2-hexyl-5-hydroxycyclohexa-2,5-diene-1,4-dione; 2-hydroxy-5-(3-nitrophenyl)cyclohexa-2,5-diene-1,4-dione; 2-hydroxy-5-(naphthalen-2-ylmethyl)cyclohexa-2,5-diene-1,4-dione; 2-hydroxy-5-methoxy-3-(naphthalen-2-ylmethyl)cyclohexa-2,5-diene-1,4-dione; 2-methoxy-5-(naphthalen-2-yloxy)cyclohexa-2,5-diene-1,4-dione; 3'-nitrobiphenyl-2,4-diol; 3-(cyclohexylmethyl)-2,5-dihydroxycyclohexa-2,5-diene-1,4-dione; 3-(decahydronaphthalen-2-ylmethyl)-2,5-dihydroxycyclohexa-2,5-diene-1,4-dione; 3-benzyl-2-hydroxy-5-methoxycyclohexa-2,5-diene-1,4-dione; 4-(1-benzothiophen-3-yl)benzene-1,3-diol; 4-(dibenzo[b,d]furan-3-yl)benzene-1,3-diol; 4-(naphthalen-2-ylmethyl)benzene-1,3-diol; 4-(thianthren-2-yl)benzene-1,3-diol; 4-benzylbenzene-1,3-diol; 4-hexylbenzene-1,3-diol; 6-[(4-hydroxy-3,6-dioxocyclohexa-1,4-dien-1-yl)methyl]naphthalene-2-carboxylic acid; biphenyl-2,4-diol
IC50: 0.00028 mM for 2-methoxy-5-(naphthalen-2-yloxy)cyclohexa-2,5-diene-1,4-dione (pH not specified in the publication, 37°C, cell-free based test system); 0.00058 mM for 3-(decahydronaphthalen-2-ylmethyl)-2,5-dihydroxycyclohexa-2,5-diene-1,4-dione (pH not specified in the publication, 37°C, cell-based test system); 0.00078 mM for 2-hydroxy-5-(naphthalen-2-ylmethyl)cyclohexa-2,5-diene-1,4-dione (pH not specified in the publication, 37°C, cell-free based test system); 0.0008 mM for 2-(dibenzo[b,d]furan-3-yl)-5-hydroxycyclohexa-2,5-diene-1,4-dione (pH not specified in the publication, 37°C, cell-free based test system); 0.0014 mM for 2-hexyl-5-hydroxycyclohexa-2,5-diene-1,4-dione (pH not specified in the publication, 37°C, cell-free based test system); 0.0021 mM for 4-(thianthren-2-yl)benzene-1,3-diol (pH not specified in the publication, 37°C, cell-based test system); 0.0023 mM for 2-hydroxy-5-(naphthalen-2-ylmethyl)cyclohexa-2,5-diene-1,4-dione (value above, pH not specified in the publication, 37°C, cell-based test system); 0.0023 mM for 4-(naphthalen-2-ylmethyl)benzene-1,3-diol (value above, pH not specified in the publication, 37°C, cell-based test system); 0.0028 mM for biphenyl-2,4-diol (pH not specified in the publication, 37°C, cell-free based test system); 0.0028 mM for 4-hexylbenzene-1,3-diol (value above, pH not specified in the publication, 37°C, cell-based test system); 0.003 mM for 2-hexyl-5-hydroxycyclohexa-2,5-diene-1,4-dione (pH not specified in the publication, 37°C, cell-based test system); 0.0032 mM for 4-(thianthren-2-yl)benzene-1,3-diol (pH not specified in the publication, 37°C, cell-free based test system); 0.0042 mM for biphenyl-2,4-diol (pH not specified in the publication, 37°C, cell-based test system); 0.0046 mM for 2-hydroxy-5-(3-nitrophenyl)cyclohexa-2,5-diene-1,4-dione (pH not specified in the publication, 37°C, cell-free based test system); 0.0046 mM for 4-hexylbenzene-1,3-diol (pH not specified in the publication, 37°C, cell-free based test system); 0.0063 mM for 4-(dibenzo[b,d]furan-3-yl)benzene-1,3-diol (pH not specified in the publication, 37°C, cell-free based test system); 0.0067 mM for 2-methoxy-5-(naphthalen-2-yloxy)cyclohexa-2,5-diene-1,4-dione (pH not specified in the publication, 37°C, cell-based test system); 0.0068 mM for 1-(2,4-dihydroxyphenyl)-2-(naphthalen-2-yl)ethanone (pH not specified in the publication, 37°C, cell-based test system); 0.0074 mM for 4-(naphthalen-2-ylmethyl)benzene-1,3-diol (pH not specified in the publication, 37°C, cell-free based test system); 0.009 mM for 4-benzylbenzene-1,3-diol (pH not specified in the publication, 37°C, cell-free based test system); 0.009 mM for 6-[(4-hydroxy-3,6-dioxocyclohexa-1,4-dien-1-yl)methyl]naphthalene-2-carboxylic acid (pH not specified in the publication, 37°C, cell-free based test system); 0.01 mM for 3-(cyclohexylmethyl)-2,5-dihydroxycyclohexa-2,5-diene-1,4-dione (value above, pH not specified in the publication, 37°C, cell-based test system); 0.01 mM for 2-(dibenzo[b,d]furan-3-yl)-5-hydroxycyclohexa-2,5-diene-1,4-dione (value above, pH not specified in the publication, 37°C, cell-based test system); 0.01 mM for 2-benzyl-5-hydroxycyclohexa-2,5-diene-1,4-dione (value above, pH not specified in the publication, 37°C, cell-based test system); 0.01 mM for 2-hydroxy-5-(3-nitrophenyl)cyclohexa-2,5-diene-1,4-dione (value above, pH not specified in the publication, 37°C, cell-based test system); 0.01 mM for 2-hydroxy-5-methoxy-3-(naphthalen-2-ylmethyl)cyclohexa-2,5-diene-1,4-dione (value above, pH not specified in the publication, 37°C, cell-based test system); 0.01 mM for 3-benzyl-2-hydroxy-5-methoxycyclohexa-2,5-diene-1,4-dione (value above, pH not specified in the publication, 37°C, cell-based test system); 0.01 mM for 4-(1-benzothiophen-3-yl)benzene-1,3-diol (value above, pH not specified in the publication, 37°C, cell-based test system); 0.01 mM for 4-(dibenzo[b,d]furan-3-yl)benzene-1,3-diol (value above, pH not specified in the publication, 37°C, cell-based test system)
IC50: 0.01 mM for 4-benzylbenzene-1,3-diol (value above, pH not specified in the publication, 37°C, cell-based test system); 0.01 mM for 6-[(4-hydroxy-3,6-dioxocyclohexa-1,4-dien-1-yl)methyl]naphthalene-2-carboxylic acid (value above, pH not specified in the publication, 37°C, cell-based test system); 0.01 mM for 3-(cyclohexylmethyl)-2,5-dihydroxycyclohexa-2,5-diene-1,4-dione (value above, pH not specified in the publication, 37°C, cell-free based test system); 0.01 mM for 1-(2,4-dihydroxyphenyl)-2-(naphthalen-2-yl)ethanone (value above, pH not specified in the publication, 37°C, cell-free based test system); 0.01 mM for 2-benzyl-5-hydroxycyclohexa-2,5-diene-1,4-dione (value above, pH not specified in the publication, 37°C, cell-free based test system); 0.01 mM for 2-hydroxy-5-methoxy-3-(naphthalen-2-ylmethyl)cyclohexa-2,5-diene-1,4-dione (value above, pH not specified in the publication, 37°C, cell-free based test system); 0.01 mM for 3'-nitrobiphenyl-2,4-diol (value above, pH not specified in the publication, 37°C, cell-free based test system); 0.01 mM for 3-benzyl-2-hydroxy-5-methoxycyclohexa-2,5-diene-1,4-dione (value above, pH not specified in the publication, 37°C, cell-free based test system); 0.01 mM for 4-(1-benzothiophen-3-yl)benzene-1,3-diol (value above, pH not specified in the publication, 37°C, cell-free based test system); 0.01 mM for 3'-nitrobiphenyl-2,4-diol (value above,pH not specified in the publication, 37°C, cell-based test system); 0.011 mM for 3-(decahydronaphthalen-2-ylmethyl)-2,5-dihydroxycyclohexa-2,5-diene-1,4-dione (pH not specified in the publication, 37°C, cell-free based test system)
Temperature optimum: 37 °C (assay at)
Cloning: expressed in Escherichia coli
Names used: 5-lipoxygenase; 5-LO

Hofmann, B.; Barzen, S.; Roedl, C.B.; Kiehl, A.; Borig, J.; Zivkovic, A.; Stark, H.; Schneider, G.; Steinhilber, D. A class of 5-benzylidene-2-phenylthiazolinones with high potency as direct 5-lipoxygenase inhibitors (2011), J. Med. Chem., 54, 1943-1947.
Organisms: Homo sapiens
Substrates and products: arachidonic acid + O2 -> (5S,6E,8Z,11Z,14Z)-5-hydroperoxyeicosa-6,8,11,14-tetraenoate
Inhibitors (-): (2E,5E)-5-[(2E)-3-(furan-2-yl)prop-2-en-1-ylidene]-3-phenyl-2-(phenylimino)-1,3-thiazolidin-4-one; (5E)-2-(3-acetylphenyl)-5-(4-methoxybenzylidene)-1,3-thiazol-4(5H)-one; (5E)-2-(3-fluorophenyl)-5-(4-methoxybenzylidene)-1,3-thiazol-4(5H)-one; (5E)-2-(4-acetylphenyl)-5-(4-methoxybenzylidene)-1,3-thiazol-4(5H)-one; (5E)-2-(4-aminophenyl)-5-(4-methoxybenzylidene)-1,3-thiazol-4(5H)-one; (5E)-2-(4-chlorophenyl)-5-(4-hydroxybenzylidene)-1,3-thiazol-4(5H)-one; (5E)-2-(4-chlorophenyl)-5-(4-methoxybenzylidene)-1,3-thiazol-4(5H)-one; (5E)-2-(4-hydroxyphenyl)-5-(4-methoxybenzylidene)-1,3-thiazol-4(5H)-one; (5E)-2-(4-methylphenyl)-5-(3,4,5-trimethoxybenzylidene)-1,3-thiazol-4(5H)-one; (5E)-5-(2,4-dimethoxybenzylidene)-2-(4-methylphenyl)-1,3-thiazol-4(5H)-one; (5E)-5-(2-hydroxy-3-methoxybenzylidene)-2-(4-methylphenyl)-1,3-thiazol-4(5H)-one; (5E)-5-(2-hydroxy-3-methoxybenzylidene)-2-phenyl-1,3-thiazol-4(5H)-one; (5E)-5-(3,5-dimethoxybenzylidene)-2-(4-methylphenyl)-1,3-thiazol-4(5H)-one; (5E)-5-(3-chloro-4-hydroxy-5-methoxybenzylidene)-2-(4-methylphenyl)-1,3-thiazol-4(5H)-one; (5E)-5-(3-chloro-4-hydroxy-5-methoxybenzylidene)-2-phenyl-1,3-thiazol-4(5H)-one; (5E)-5-(3-chloro-5-ethoxy-4-hydroxybenzylidene)-2-(4-methylphenyl)-1,3-thiazol-4(5H)-one; (5E)-5-(3-chlorobenzylidene)-2-(4-methylphenyl)-1,3-thiazol-4(5H)-one; (5E)-5-(4-hydroxy-3-methoxy-5-nitrobenzylidene)-2-phenyl-1,3-thiazol-4(5H)-one; (5E)-5-(4-methoxybenzylidene)-2-(4-methoxyphenyl)-1,3-thiazol-4(5H)-one; (5E)-5-(4-methoxybenzylidene)-2-(4-methylphenyl)-1,3-thiazol-4(5H)-one; (5E)-5-(4-methoxybenzylidene)-2-phenyl-1,3-thiazol-4(5H)-one; (5E)-5-(4-tert-butylbenzylidene)-2-phenyl-1,3-thiazol-4(5H)-one; (5E)-5-(4-[(methylperoxy)acetyl]benzylidene)-2-(4-methylphenyl)-1,3-thiazol-4(5H)-one; (5E)-5-(5-chloro-2-hydroxy-3-methoxybenzylidene)-2-phenyl-1,3-thiazol-4(5H)-one; (5E)-5-(anthracen-9-ylmethylidene)-2-phenyl-1,3-thiazol-4(5H)-one; (5E)-5-4-[(methylperoxy)acetyl]benzylidene; (5E)-5-benzylidene-2-(4-methylphenyl)-1,3-thiazol-4(5H)-one; (5E)-5-[4-(dimethylamino)benzylidene]-2-(piperidin-1-yl)-1,3-thiazol-4(5H)-one; (5Z)-2-(cyclohexylamino)-5-(4-propoxybenzylidene)-1,3-thiazol-4(5H)-one; (5Z)-5-(4-methoxybenzylidene)-2-(pyrrolidin-1-yl)-1,3-thiazol-4(5H)-one; (5Z)-5-(4-methylbenzylidene)-2-(naphthalen-2-ylamino)-1,3-thiazol-4(5H)-one; (5Z)-5-benzylidene-2-(phenylamino)-1,3-thiazol-4(5H)-one; 2-(4-methylphenyl)-5-(2-phenylethenylidene)-1,3-thiazol-4(5H)-one; methyl (4-[(5E)-5-(4-methoxybenzylidene)-4-oxo-4,5-dihydro-1,3-thiazol-2-yl]phenoxy)acetate; N-hydroxy-N-[(2E)-3-(3-phenoxyphenyl)prop-2-en-1-yl]acetamide
IC50: 0.00005 mM for N-hydroxy-N-[(2E)-3-(3-phenoxyphenyl)prop-2-en-1-yl]acetamide (a cell-free assay utilizing the 100000g supernatant (S100) of human polymorphonuclear leukocytes (PMNL) homogenates is applied, pH and temperature not specified in the publication); 0.00008 mM for N-hydroxy-N-[(2E)-3-(3-phenoxyphenyl)prop-2-en-1-yl]acetamide (a cell-based test system using isolated human polymorphonuclear leukocytes is applied, pH and temperature not specified in the publication); 0.00009 mM for (5E)-2-(4-chlorophenyl)-5-(4-methoxybenzylidene)-1,3-thiazol-4(5H)-one (a cell-free assay utilizing the 100000g supernatant (S100) of human polymorphonuclear leukocytes (PMNL) homogenates is applied, pH and temperature not specified in the publication); 0.00011 mM for (5E)-2-(4-acetylphenyl)-5-(4-methoxybenzylidene)-1,3-thiazol-4(5H)-one (a cell-free assay utilizing the 100000g supernatant (S100) of human polymorphonuclear leukocytes (PMNL) homogenates is applied, pH and temperature not specified in the publication); 0.00011 mM for (5E)-2-(4-chlorophenyl)-5-(4-hydroxybenzylidene)-1,3-thiazol-4(5H)-one (a cell-free assay utilizing the 100000g supernatant (S100) of human polymorphonuclear leukocytes (PMNL) homogenates is applied, pH and temperature not specified in the publication); 0.00012 mM for (5E)-2-(3-fluorophenyl)-5-(4-methoxybenzylidene)-1,3-thiazol-4(5H)-one (a cell-free assay utilizing the 100000g supernatant (S100) of human polymorphonuclear leukocytes (PMNL) homogenates is applied, pH and temperature not specified in the publication); 0.00013 mM for (5E)-2-(3-acetylphenyl)-5-(4-methoxybenzylidene)-1,3-thiazol-4(5H)-one (a cell-free assay utilizing the 100000g supernatant (S100) of human polymorphonuclear leukocytes (PMNL) homogenates is applied, pH and temperature not specified in the publication); 0.00013 mM for (5E)-5-(3,5-dimethoxybenzylidene)-2-(4-methylphenyl)-1,3-thiazol-4(5H)-one (a cell-free assay utilizing the 100000g supernatant (S100) of human polymorphonuclear leukocytes (PMNL) homogenates is applied, pH and temperature not specified in the publication); 0.00015 mM for (5E)-5-(4-methoxybenzylidene)-2-phenyl-1,3-thiazol-4(5H)-one (a cell-free assay utilizing the 100000g supernatant (S100) of human polymorphonuclear leukocytes (PMNL) homogenates is applied, pH and temperature not specified in the publication); 0.00019 mM for (5E)-5-(4-[(methylperoxy)acetyl]benzylidene)-2-(4-methylphenyl)-1,3-thiazol-4(5H)-one (a cell-free assay utilizing the 100000g supernatant (S100) of human polymorphonuclear leukocytes (PMNL) homogenates is applied, pH and temperature not specified in the publication); 0.00023 mM for 2-(4-methylphenyl)-5-(2-phenylethenylidene)-1,3-thiazol-4(5H)-one (a cell-free assay utilizing the 100000g supernatant (S100) of human polymorphonuclear leukocytes (PMNL) homogenates is applied, pH and temperature not specified in the publication); 0.00024 mM for (5E)-2-(3-fluorophenyl)-5-(4-methoxybenzylidene)-1,3-thiazol-4(5H)-one (a cell-based test system using isolated human polymorphonuclear leukocytes is applied, pH and temperature not specified in the publication); 0.00028 mM for (5E)-2-(4-chlorophenyl)-5-(4-methoxybenzylidene)-1,3-thiazol-4(5H)-one (a cell-based test system using isolated human polymorphonuclear leukocytes is applied, pH and temperature not specified in the publication); 0.0003 mM for (5E)-5-(3-chlorobenzylidene)-2-(4-methylphenyl)-1,3-thiazol-4(5H)-one (a cell-free assay utilizing the 100000g supernatant (S100) of human polymorphonuclear leukocytes (PMNL) homogenates is applied, pH and temperature not specified in the publication); 0.0003 mM for (5E)-5-(4-methoxybenzylidene)-2-(4-methylphenyl)-1,3-thiazol-4(5H)-one (a cell-free assay utilizing the 100000g supernatant (S100) of human polymorphonuclear leukocytes (PMNL) homogenates is applied, pH and temperature not specified in the publication); 0.0003 mM for (5E)-5-(4-tert-butylbenzylidene)-2-phenyl-1,3-thiazol-4(5H)-one (a cell-free assay utilizing the 100000g supernatant (S100) of human polymorphonuclear leukocytes (PMNL) homogenates is applied, pH and temperature not specified in the publication)